ficolin
KEGG ortholog K10104
Symbol: FCN

Pathways
Phagosome (map04145)

Diseases
Mannose-binding lectin pathway component defects (H00105)

Functional classification
KEGG Orthology (KO) > Brite Hierarchies > Protein families: signaling and cellular processes > Lectins
Lectins > Ficolins

Genes in model organisms
Homo sapiens (human): FCN1, FCN2, FCN3
Mus musculus (house mouse): Fcna, Fcnb
Rattus norvegicus (rat): Fcnb, Fcna

References
Matsushita M et al. A novel human serum lectin with collagen- and fibrinogen-like domains that functions as an opsonin. J Biol Chem 271:2448-54 (1996) PMID:8576206
